4-Methylhistamine
KEGG compound C17929

Properties
  Formula: C6H11N3
  Exact mass: 125.0953
  Mol weight: 125.17

Pathways
  Histamine H2/H3 receptor agonists/antagonists (map07227)

Cross-references
  CAS: 36507-31-0
  PubChem: 96024150
  NIKKAJI: J86.802G
